DDX52 (DEAD (Asp-Glu-Ala-Asp) box polypeptide 52)
Signalling relations curated in SPIKE. Organism: Homo sapiens.

- Upstream: ATM regulates (effect not stated) DDX52 by phosphorylation [Matsuoka 2007, PMID 17525332]
- Interacts with: MED19 (Y2H) [PMID 17145710]; MED29 (Y2H) [PMID 17145710]; MED9 (Y2H) [PMID 17145710]